# sigL regulon

Organism: Bacillus subtilis 168
Source: CoryneRegNet 7

Targets (6):
Operon starting at BSU_08060
  - acoA (BSU_08060), acetoin dehydrogenase E1 component (TPP-dependent alpha subunit): site AAAAGACTGGCACACTTCTTGCATTTATAATGGTGAACCC, experimental (DBTBS), PMID 11274109
Operon starting at BSU_40340
  - rocD (BSU_40340), ornithine aminotransferase: site CTTGATTTGGCACAGAACTTGCATTTATATAAAGGGAAAG, experimental (DBTBS), PMID 7540694
Operon starting at BSU_27070
  - levD (BSU_27070), phosphotransferase system (PTS) fructose-specific enzyme IIA component: site ACTGTGTTGGCACGATCCTTGCATTATATATGGATGTACA, experimental (DBTBS), PMID 2495266, 1900939
Operon starting at BSU_24090
  - ptb (BSU_24090), phosphate BCFA and butyryl coenzyme A transferase: site TAAGAGCTGGCATGGAACTTGCATAATAAAAGGCGGAGTCGA, experimental (DBTBS), PMID 10094682
Operon starting at BSU_37780
  - rocA (BSU_37780), delta-1-pyrroline-5 carboxylate dehydrogenase: site AAGAAAATGGCATGATTCTTGCATTTTTATTCATATGCGA, experimental (DBTBS), PMID 8113162
- rocG (BSU_37790), glutamate dehydrogenase: site CAAAAGCTGGTACGGATCTTGCATGATGATAAGGGTGAATCC, experimental (DBTBS), PMID 10468601

Regulator gene: BSU_34200, RNA polymerase sigma-54 factor (sigma-L)
